BHLHE41
Type: protein
Organism: Homo sapiens
Identifier: Q9C0J9
Protein name: Class E basic helix-loop-helix protein 41

Curated causal relations that act on it:
- CTBP1 (C-terminal-binding protein 1) up-regulates BHLHE41 by binding.
  Evidence (PMID 16287852; Homo sapiens): We identify the ctip and ctbp corepressors as novel components of the human rbp-jkappa/sharp-corepressor complex and show that ctip binds directly to the sharp repression domain. Functionally, ctip and ctbp augment sharp-mediated repression.
- NCOR2 (Nuclear receptor corepressor 2) up-regulates BHLHE41 by binding.
  Evidence (PMID 12897056; Homo sapiens): The spen protein, sharp (smrt/hdac1-associated repressor protein), was identified as a component of transcriptional repression complexes in both nuclear receptor and notch/rbp-jkappa signaling pathways.
- BHLHE40 (Class E basic helix-loop-helix protein 40) represses the expression of BHLHE41 by transcriptional regulation (indirect).
  Evidence (PMID 14672706; Mus musculus, NIH-3T3 cell): Forced expression of Clock/Bmal increased endogenous Dec1 mRNA level, and overexpression of Dec1 resulted in suppression of Dec2, Per2, and Dbp expression